Caption: Hypoxia sensing pathway. Under normoxia, hypoxia inducible factor-1α (HIF-1α) is hydroxylated by prolyl hydroxylase domain-containing proteins (PHDs), and then recognized for ubiquitination by pVHL E3 ligase and targeted for degradation by the proteasome. During hypoxia, HIF-1α is not degraded and translocates to the nucleus. There, HIF-1α works with HIF-1β, E1A binding protein p300, and CREB binding protein (CBP) to activate the transcription of genes controlled by the hypoxia response element (HRE).
Paper: Prolyl 4-hydroxylase. Kelly L. Gorres, et al. Crit Rev Biochem Mol Biol. ;45(2):106-124. PMC2841224, F5
Pathway figure: Hypoxia sensing pathway
